Pathway figure: Model of the Star-PAP complex induced to assemble on its target gene ho-1 for the 3’ end processing of HO-1 mRNA
Paper: A Novel Gene Expression Pathway Regulated by Nuclear Phosphoinositides. David L. Mellman, et al. Adv Enzyme Regul. ;49(1):11-28. PMC3302184, F4
Candidate Homo sapiens genes, from OCR of the figure and alias matching: CTD, ERVW-4, HMOX1, TUT1, CSNK1A1, CDKN2A, S100A9, CDK2AP2, SUB1, RPP14, LAMTOR2, SF3B6, H3P8

Caption: Model of the Star-PAP complex induced to assemble on its target gene ho-1 for the 3’ end processing of HO-1 mRNA. A stimuli such as oxidative stress induction can drive the inclusion of a phosphoinositide signaling components PIPKIα and CKIα into a stable Star-PAP complex that targets the stress response gene heme oxygenase-1, ho-1.
